A human disease entry

## Genes
* (VMLDS1) DCHS1 (dachsous cadherin-related 1)
* (VMLDS2) FAT4 (FAT atypical cadherin 4)

## Pathways
* Hippo signaling pathway - multiple species (hsa04392)

The disease described above: Van Maldergem syndrome
KEGG disease H01393
Also called: Cerebro-facio-articular syndrome
Category: Congenital malformation

Van Maldergem syndrome (VMS) is an autosomal-recessive disorder characterized by intellectual disability, hypotonia, distinctive combination of minor facial anomalies, finger camptodactyly, and joint hyperlaxity. Biallelic mutations in genes encoding the receptor-ligand cadherin pair DCHS1 and FAT4 result in VMS.

## Classification
* Human diseases in ICD-11 classification > 20 Developmental anomalies > Multiple developmental anomalies or syndromes > LD2F  Syndromes with multiple structural anomalies, without predominant body system involvement

## Cross-references
* ICD-11: LD2F.1Y
* MeSH: C536530
* OMIM: 601390 615546

## References
* Cappello S et al. Mutations in genes encoding the cadherin receptor-ligand pair DCHS1 and FAT4 disrupt cerebral cortical development. Nat Genet 45:1300-8 (2013) doi:10.1038/ng.2765
* Neuhann TM et al. A further patient with van Maldergem syndrome. Eur J Med Genet 55:423-8 (2012) doi:10.1016/j.ejmg.2012.02.012
